Biosynthesis of vancomycin group antibiotics in Streptomyces coelicolor A3(2)
Subsystem of Sco-GEM, a genome-scale metabolic model of Streptomyces coelicolor A3(2). It holds 2 reactions and 2 genes.
The model file names no subsystems; reactions are grouped by the subsystem or pathway that their identifiers have in BiGG, VMH, KEGG or MetaCyc, so a group may be only a fragment of its pathway.

1. 4-hydroxymandelate synthase, EC 1.13.11.46
   3-(4-Hydroxyphenyl)pyruvate + O2 => (S)-4-Hydroxymandelate + CO2  (cytoplasm)
   Genes: SCE63.04 [SCO3229]
   Rhea 21379; KEGG R06632; MetaNetX MNXR110410

2. 4-hydroxymandelate oxidase, EC 1.1.3.46
   (S)-4-Hydroxymandelate + O2 => 4-Hydroxyphenylglyoxylate + Hydrogen peroxide  (cytoplasm)
   Genes: SCE63.05 [SCO3228]
   Rhea 41230; KEGG R06633; MetaNetX MNXR110411

Genes: SCE63.04, SCE63.05